MNXR182837: TrnRxn_cpd19118

Reaction: ammonium chloride [side 1] = ammonium chloride [side 2]
Mass and charge balanced. Transport between compartments.

The same reaction in each source database:
- ModelSEED rxn39234 (TrnRxn_cpd19118): Ammonium chloride [inside] = Ammonium chloride [outside]
